Pathway: L-isoleucine biosynthesis
Organism: Rhodopseudomonas palustris (strain TIE-1)

Class: Amino-acid biosynthesis

Sub-pathway: L-isoleucine from 2-oxobutanoate
Step 2 of 4: Ketol-acid reductoisomerase (NADP(+)), gene ilvC (Rpal_2246), UniProt B3QCW2, EC 1.1.1.86
  (2R)-2,3-dihydroxy-3-methylbutanoate + NADP(+) = (2S)-2-acetolactate + NADPH + H(+) [RHEA:22068]
  (2R,3R)-2,3-dihydroxy-3-methylpentanoate + NADP(+) = (S)-2-ethyl-2-hydroxy-3-oxobutanoate + NADPH + H(+) [RHEA:13493]
  Cofactors: Mg(2+)
  Evidence for the pathway: by sequence model
Step 3 of 4: Dihydroxy-acid dehydratase, gene ilvD (Rpal_1648), UniProt B3Q6A0, EC 4.2.1.9
  (2R)-2,3-dihydroxy-3-methylbutanoate => 3-methyl-2-oxobutanoate + H2O [RHEA:24809]
  (2R,3R)-2,3-dihydroxy-3-methylpentanoate => (S)-3-methyl-2-oxopentanoate + H2O [RHEA:27694]
  Cofactors: [2Fe-2S] cluster, Mg(2+)
  Evidence for the pathway: by sequence model
